MNXR114171: 5-(hydroxymethyl)furfural oxidase

Reaction: 2-carboxy-5-(dihydroxymethyl)furan + O2 = H(+) + 2,5-dicarboxyfuran + H2O2
Mass and charge balanced.
Compounds:
- 2-carboxy-5-(dihydroxymethyl)furan (MNXM145726; chebi:83388), C6H5O5, charge -1, SMILES O=C([O-])C1=CC=C(C(O)O)O1
- O2 (MNXM735438; chebi:15379), O2, charge 0, SMILES O=O
- H(+) (MNXM1; mnx:PROTON), H, charge 1, SMILES [H+]
- 2,5-dicarboxyfuran (MNXM34581; chebi:83389), C6H2O5, charge -2, SMILES O=C([O-])C1=CC=C(C(=O)[O-])O1
- H2O2 (MNXM732620; chebi:16240), H2O2, charge 0, SMILES [H]OO[H]
EC numbers: 1.1.3.47 (5-(hydroxymethyl)furfural oxidase)

The same reaction in each source database:
- KEGG R10857: 5-(Dihydroxymethyl)furan-2-carboxylate + Oxygen <=> 2,5-Furandicarboxylate + Hydrogen peroxide
- MetaCyc RXN-13092: 5-(dihydroxymethyl)furan-2-carboxylate + dioxygen => H+ + furan-2,5-dicarboxylate + hydrogen peroxide
- Rhea 43520: 2-carboxy-5-(dihydroxymethyl)furan + O2 = 2,5-dicarboxyfuran + H2O2 + H(+)
- ModelSEED rxn41778: O2 + 2-carboxy-5-(dihydroxymethyl)furan = H2O2 + H+ + 2,5-furan dicarboxylate
